Cytosolic Fe-S cluster assembly factor NARFL (gene NARFL, UniProt A4FV58, BMDBP01934)

Organism: Bos taurus
Type: enzyme
General function: Involved in iron-sulfur cluster assembly
Specific function: Component of the cytosolic iron-sulfur (Fe/S) protein assembly machinery. Required for maturation of extramitochondrial Fe/S proteins. Seems to negatively regulate the level of HIF1A expression, although this effect could be indirect

Associated metabolites:
Iron